# mmu-miR-3082-3p

Organism: Mus musculus
Source: miRTarBase
Content: experimentally tested microRNA to target interactions; genes are those of the organism named

Weak evidence from HITS-CLIP, PMID 19536157 (1):
Slc25a37

Weak evidence from HITS-CLIP, PMID 21258322 (10):
Commd7 Gm11545 Rab11b Stat1 Tfcp2l1 Thap1 Tiprl Ttll1 Ube2v2 Uqcc4

Weak evidence from HITS-CLIP, PMID 23142080 (3):
- Cadm2 (cell adhesion molecule 2)
- Ms4a15 (membrane-spanning 4-domains, subfamily A, member 15)
- Runx2 (runt related transcription factor 2)

Weak evidence from HITS-CLIP, PMID 25083871 (3):
Efhc2, Grik3, Rcan3
